Organism: Streptomyces sp. (strain R61)

Member: D-alanyl-D-alanine carboxypeptidase, UniProt P15555, EC 3.4.16.4
  Preferential cleavage: (Ac)2-L-Lys-D-Ala-|-D-Ala. Also transpeptidation of peptidyl-alanyl moieties that are N-acyl substituents of D-alanine.
  Location: Secreted

Pathway: peptidoglycan biosynthesis (cell wall biogenesis) in Streptomyces sp. (strain R61).
